3,5-dibromosalicylic acid
Rattus norvegicus, Comparative Toxicogenomics Database, MeSH C402306

Interactions in context:
- 3,5-dibromosalicylic acid inhibits the reaction [Bosentan inhibits the reaction [EDN1 protein binds to EDNRA protein]] (PMID 11093786)
- 3,5-dibromosalicylic acid inhibits the reaction [cyclo(Trp-Asp-Pro-Val-Leu) inhibits the reaction [EDN1 protein binds to EDNRA protein]] (PMID 11093786)
- 3,5-dibromosalicylic acid inhibits the reaction [EDN1 protein binds to EDNRA protein] (PMID 11093786)

Effects on cell and tissue processes:
- 3,5-dibromosalicylic acid inhibits the reaction [EDN1 protein results in increased artery smooth muscle contraction], in Aorta (PMID 11093786)
- cyclo(Trp-Asp-Pro-Val-Leu) promotes the reaction [3,5-dibromosalicylic acid inhibits the reaction [EDN1 protein results in increased artery smooth muscle contraction]], in Aorta (PMID 11093786)
- 3,5-dibromosalicylic acid inhibits the reaction [EDN1 protein results in increased release of sequestered calcium ion into cytosol], in Capillaries, Endothelial Cells (PMID 11093786)
